Organism: Homo sapiens

Regulation collected from pathway and interaction resources:
1. FOXP3 (Forkhead box protein P3) regulates transcription of [this gene product] [HTRIdb; PMID 20554955]

Intercellular roles and location: intracellular, plasma membrane

Target: RAP1BL
Identifier: A6NIZ1
Protein name: Ras-related protein Rap-1b-like protein